# Monodechloroaminopyrrolnitrin + FADH2 + Cl- + Oxygen + H+ <=> Aminopyrrolnitrin + FAD + 2 H2O
KEGG reaction R11106

## Equation
Monodechloroaminopyrrolnitrin + FADH2 + Cl- + Oxygen + H+ <=> Aminopyrrolnitrin + FAD + 2 H2O

## Compounds
H2O (C00001, H2O)
Oxygen (C00007, O2)
FAD (C00016, C27H33N9O15P2)
H+ (C00080, H)
Cl- (C00698, Cl)
FADH2 (C01352, C27H35N9O15P2)
Aminopyrrolnitrin (C21109, C10H8Cl2N2)
Monodechloroaminopyrrolnitrin (C21110, C10H9ClN2)

## Substrate-product pairs
FAD / FADH2 (RC00126)
Aminopyrrolnitrin / Monodechloroaminopyrrolnitrin (RC00949)

## Pathways
Staurosporine biosynthesis (map00404)
Metabolic pathways (map01100)
Biosynthesis of secondary metabolites (map01110)

## Modules
Pyrrolnitrin biosynthesis, tryptophan => pyrrolnitrin (M00790)

## Enzymes
(EC 1.14.19.-)

## Orthologs
tetracycline 7-halogenase / FADH2 O2-dependent halogenase (ctcP, cts4, K14257)
